L-histidine degradation into L-glutamate in Cereibacter sphaeroides (strain ATCC 17029 / ATH 2.4.9) (Rhodobacter sphaeroides)

Class: Amino-acid degradation

Sub-pathway: N-formimidoyl-L-glutamate from L-histidine
Step 1 of 3: Histidine ammonia-lyase, gene hutH (Rsph17029_1579), UniProt A3PK23, EC 4.3.1.3
  L-histidine = trans-urocanate + NH4(+) [RHEA:21232]
  Location: Cytoplasm
  Evidence for the pathway: by sequence model
Step 3 of 3: Imidazolonepropionase, gene hutI (Rsph17029_1578), UniProt A3PK22, EC 3.5.2.7
  4-imidazolone-5-propanoate + H2O = N-formimidoyl-L-glutamate [RHEA:23660]
  Cofactors: Zn(2+), Fe(3+)
  Location: Cytoplasm
  Evidence for the pathway: by sequence model
